superpathway of demethylmenaquinol-6 biosynthesis I

Organisms with evidence: Haemophilus parainfluenzae
Source: MetaCyc
The source copy stores no step order; order and directions below are inferred from shared metabolites.

Identifier: PWY-5860
Synonyms: superpathway of demethylmenaquinone-6 biosynthesis
Pathway class: Demethylmenaquinol-6 Biosynthesis
Sub-pathways: 2-carboxy-1,4-naphthoquinol biosynthesis
Expected taxonomic range: Haemophilus
Key reactions: o-succinylbenzoate-CoA ligase
References: PMID 7022156, 17783315, 4353869, 4202999, 23972005, 18801996, 187454, 14214086, 21489995, 11153266, 11157962

Summary:
General Background

Menaquinones (MK) and demethylmenaquinones (DMK) are low-molecular weight lipophilic components of the cytoplasmic membrane, found in many bacterial species. These quinones function as a reversible redox component of the electron transfer chain, mediating electron transfer between hydrogenases and cytochromes. Menaquinones have also been implicated in regulation, as they are necessary for sporulation and proper regulation of cytochrome formation in some Gram-positive bacteria [PMID 4353869, 4202999].

Most aerobic Gram-negative bacteria contain ubiquinone as the sole quinone, while most aerobic Gram-positive bacteria contain menaquinone and/or demethylmenaquinones as the main quinone. However, most of the anaerobic bacteria, regardless whether they are Gram-negative or Gram-positive, contain menaquinone or demethylmenaquinone as their main quinones. Some facultatively anaerobic bacteria, such as Escherichia coli, contain ubiquinone, menaquinone, and demethylmenaquinone, which they use under different growth conditions [PMID 11153266]. The main difference between these quinone molecules is their redox potential. For example, the redox potential for ubiquinone, demethylmenaquinone, and menaquinone has been measured as +112 mv, +36 mv, and -74 mv, respectively, in the bacterium Haemophilus parainfluenzae [PMID 187454].

Menaquinones are considered a vitamin (vitamin K2), since they are essential for animals, mostly for the posttranslational modification of certain proteins required for blood coagulation. Animals can not synthesize menaquinones, but usually receive a sufficient amount from bacteria growing in their intestines. In the absence of menaquinone or the related compound phylloquinone (vitamin K1) which is synthesized in plants, animals suffer from hemorrhage [Dam35]. Menaquinone was first isolated from putrefied fish meal by McKee in 1939 [PMID 17783315], and its structure resolved in 1958 [Isler58].

The biosynthesis of menaquinones is essentially identical to that of demethylmenaquinones, with one additional step, comprising the addition of a methyl group to the naphthoquinone ring. Many bacterial species do not have this methylase and produce demethylmenaquinone as their sole quinone [PMID 7022156].

All three quinones are synthesized from chorismate, an intermediate of aromatic amino acid biosynthesis. However, the pathways of (demethyl)menaquinone synthesis diverts from that for ubiquinones early on. Most organisms synthesize their menaquinones via isochorismate, although some organisms, including Helicobacter pylori, Campylobacter jejuni, Streptomyces coelicolor and Thermus thermophilus, synthesize menaquinones in alternative pathways, via futalosine or 6-amino-6-deoxyfutalosine [PMID 18801996, 21489995, 23972005].

About This Pathway

In this pathway menaquinone is synthesized from chorismate via isochorismate. In a series of reactions, isochorismate is converted to the two-ring compound 1,4-dihydroxy-2-naphthoate via several intermediates that include 2-succinylbenzoate. At this point a prenyltransferase enzyme attaches a polyprenyl tail to form a demethylmenaquinone, which can be converted to a menaquinone by a dedicated methylase.

Demethylquinones were first discovered in Haemophilus parainfluenzae [PMID 14214086]. The main form was demethylmenaquinone-6 (DMK-6), although lesser amounts of DMK-5 and DMK-7 were also detected. Additional studies found that DMK-6 is involved in respiration in Haemophilus parainfluenzae, and could mediate electron transfer between NADH and succinate, similar to ubiquinone (Q). In addition, DMK-6 could act as a mediator in fumarate reduction, similar to menaquinone (MK). Thus, in contrast to Q and MK, DMK acts equally well in succinate respiration and in fumarate reduction [PMID 187454].

Reaction steps:
1. chorismate <=> isochorismate (EC 5.4.4.2; ISOCHORSYN-RXN)
   enzyme: isochorismate synthase [Arabidopsis thaliana], encoded by ICS1 (At1g74710); located in chloroplast
   enzyme: isochorismate synthase [Pseudomonas aeruginosa], encoded by pchA (PA4231)
   enzyme: vibriobactin-specific isochorismate synthase [Vibrio cholerae], encoded by vibC (VC_0773)
   enzyme: isochorismate synthase [Bacillus subtilis], encoded by menF (BSU30830), dhbC (BSU31990)
   enzyme: isochorismate synthase, gene not recorded; cofactors: Mg2+
   enzyme: isochorismate synthase [Escherichia coli], encoded by entC (b0593); cofactors: Mg2+
   enzyme: isochorismate synthase [Escherichia coli], encoded by menF (b2265); cofactors: Mg2+; inhibited by N-ethylmaleimide, 2-mercaptoethanol, L-dithiothreitol; located in cytosol
   enzyme: isochorismate synthase [Yersinia enterocolitica], encoded by irp9 (Q9X9I8)
   enzyme: isochorismate synthase [Catharanthus roseus], encoded by ICS
2. H+ + isochorismate + 2-oxoglutarate => 2-succinyl-5-enolpyruvoyl-6-hydroxy-3-cyclohexene-1-carboxylate + CO2 (EC 2.2.1.9; 2.5.1.64-RXN)
   enzyme: 2-succinyl-6-hydroxy-2,4-cyclohexadiene-1-carboxylate synthase, gene not recorded (protein PHYLLO [multifunctional])
   enzyme: 2-succinyl-5-enolpyruvyl-6-hydroxy-3-cyclohexene-1-carboxylate synthase [Bacillus subtilis], encoded by menD (BSU30820)
   enzyme: 2-succinyl-5-enolpyruvyl-6-hydroxy-3-cyclohexene-1-carboxylate synthase, gene not recorded; cofactors: thiamine diphosphate, Mn2+
   enzyme: 2-succinyl-5-enolpyruvyl-6-hydroxy-3-cyclohexene-1-carboxylate synthase [Escherichia coli], encoded by menD (b2264); cofactors: thiamine diphosphate, Mg2+, Mn2+; inhibited by tetrahydrothiamine diphosphate
   enzyme: 2-succinyl-5-enolpyruvyl-6-hydroxy-3-cyclohexene-1-carboxylate synthase [Enterococcus faecalis], encoded by menD (EF_0448)
   enzyme: 2-succinyl-5-enolpyruvyl-6-hydroxy-3-cyclohexene-1-carboxylate synthase [Synechocystis sp. PCC 6803], encoded by menD (sll0603)
   enzyme: 2-succinyl-5-enolpyruvyl-6-hydroxy-3-cyclohexene-1-carboxylate synthase [Arabidopsis thaliana], encoded by PHYLLO; located in chloroplast
3. 2-succinyl-5-enolpyruvoyl-6-hydroxy-3-cyclohexene-1-carboxylate => (1R,6R)-6-hydroxy-2-succinylcyclohexa-2,4-diene-1-carboxylate + pyruvate (EC 4.2.99.20; RXN-9310)
   enzyme: (1R,6R)-2-succinyl-6-hydroxy-2,4-cyclohexadiene-1-carboxylate synthase [Escherichia coli], encoded by menH (b2263); located in cytosol
   enzyme: (1R,6R)-2-succinyl-6-hydroxy-2,4-cyclohexadiene-1-carboxylate synthase, gene not recorded (protein PHYLLO [multifunctional])
   enzyme: (1R,6R)-2-succinyl-6-hydroxy-2,4-cyclohexadiene-1-carboxylate synthase [Arabidopsis thaliana], encoded by PHYLLO; located in chloroplast
4. (1R,6R)-6-hydroxy-2-succinylcyclohexa-2,4-diene-1-carboxylate => 2-succinylbenzoate + H2O (EC 4.2.1.113; O-SUCCINYLBENZOATE-COA-SYN-RXN)
   enzyme: o-succinylbenzoate synthase, gene not recorded (protein PHYLLO [multifunctional])
   enzyme: o-succinylbenzoate synthase [Escherichia coli], encoded by menC (b2261); cofactors: Mg2+; located in cytosol
   enzyme: O-succinylbenzoate synthase, gene not recorded; cofactors: thiamine diphosphate, Mn2+
   enzyme: o-succinylbenzoate synthase [Bacillus subtilis], encoded by menC (BSU30780)
   enzyme: o-succinylbenzoate synthase [Arabidopsis thaliana], encoded by PHYLLO; located in chloroplast
5. 2-succinylbenzoate + coenzyme A + ATP => 4-(2'-carboxyphenyl)-4-oxobutyryl-CoA + AMP + diphosphate (EC 6.2.1.26; O-SUCCINYLBENZOATE-COA-LIG-RXN)
   enzyme: 2-succinylbenzoate--CoA ligase [Enterococcus faecalis], encoded by menE (EF_0446)
   enzyme: o-succinylbenzoate--CoA ligase [Synechocystis sp. PCC 6803], encoded by menE (Q55182)
   enzyme: 2-succinylbenzoate--CoA ligase [Bacillus subtilis], encoded by menE (BSU30790)
   enzyme: o-succinylbenzoate—CoA ligase [Escherichia coli], encoded by menE (b2260); cofactors: Mg2+; inhibited by Fe2+, Hg2+, diethylpyrocarbonate; located in cytosol
6. H+ + 4-(2'-carboxyphenyl)-4-oxobutyryl-CoA => 1,4-dihydroxy-2-naphthoyl-CoA + H2O (EC 4.1.3.36; NAPHTHOATE-SYN-RXN)
   enzyme: naphthoyl-CoA synthase [Bacillus subtilis], encoded by menB (BSU30800)
   enzyme: 1,4-dihydroxy-2-naphthoyl-CoA synthase [Escherichia coli], encoded by menB (b2262); cofactors: hydrogencarbonate; inhibited by 1,4-dihydroxy-2-naphthoyl-CoA (competitive), nitrate (competitive); located in cytosol
   enzyme: naphthoyl-CoA synthase [Synechocystis sp. PCC 6803], encoded by menB (P73495)
   enzyme: naphthoyl-CoA synthase [Mycobacterium tuberculosis], encoded by menB (Rv0548c)
7. 1,4-dihydroxy-2-naphthoyl-CoA + H2O => H+ + 1,4-dihydroxy-2-naphthoate + coenzyme A (EC 3.1.2.28; RXN-9311)
   enzyme: 1,4-dihydroxy-2-naphthoyl-CoA thioesterase, gene not recorded (protein DHNA-CoA thioesterase)
   enzyme: 1,4-dihydroxy-2-naphthoyl-CoA thiolesterase, gene not recorded (protein PHYLLO [multifunctional])
   enzyme: 1,4-dihydroxy-2-naphthoyl-CoA hydrolase [Synechocystis sp. PCC 6803], encoded by slr0204
   enzyme: 1,4-dihydroxy-2-naphthoyl-CoA thioesterase [Arabidopsis thaliana], encoded by DHNAT2 (At5g48950); located in peroxisome
   enzyme: 1,4-dihydroxy-2-naphthoyl-CoA hydrolase [Escherichia coli], encoded by menI (b1686); located in cytosol
   enzyme: 1,4-dihydroxy-2-naphthoyl-CoA hydrolase [Arabidopsis thaliana], encoded by DHNAT1; located in peroxisome
   enzyme: 1,4-dihydroxy-2-naphthoyl-CoA hydrolase [Arabidopsis thaliana], encoded by PHYLLO; located in chloroplast
8. (2E,6E)-farnesyl diphosphate + 3 isopentenyl diphosphate => all-trans-hexaprenyl diphosphate + 3 diphosphate (EC 2.5.1.83; TRANS-PENTAPRENYLTRANSFERASE-RXN)
   enzyme: hexaprenyl diphosphate synthase [Micrococcus luteus], encoded by hexs-a (O66127) + hexs-b (O66129)
   enzyme: hexaprenyl-diphosphate synthase [Campylobacter jejuni], encoded by Cj0541 (Q0PAX5)
   enzyme: hexaprenyl diphosphate synthase [Saccharomyces cerevisiae], encoded by COQ1 (YBR003W); located in mitochondrial inner membrane
9. H+ + all-trans-hexaprenyl diphosphate + 1,4-dihydroxy-2-naphthoate => demethylmenaquinol-6 + diphosphate + CO2 (EC 2.5.1.74; RXN-9217)
   no enzyme is linked to this step in the database
   follows step 7

Genes (22): ICS1, pchA, vibC, menF, entC, dhbC, irp9, ICS, menD, PHYLLO, menH, menC, menE, menB, slr0204, DHNAT2, menI, DHNAT1, hexs-a, hexs-b, Cj0541, COQ1
